A compound

Properties:
Formula: C4H5N
Exact mass: 67.0422
Mol weight: 67.09

Reactions:
Pyrrole-2-carboxylate <=> this compound + CO2 (R09794, EC 4.1.1.93)
Pyrrole-2-carboxylate + H2O <=> this compound + HCO3- (R09795, EC 4.1.1.93)

The compound described above: Pyrrole
KEGG compound C19907

Cross-references:
CAS: 109-97-7
PubChem: 135626373
